Reaction: N-acetyl-beta-D-muramate 6-phosphate (MNXM1104008) [side 1] + Protein-Histidines (MNXM680853) [side 1] = H(+) (MNXM1) [side 1] + N(pros)-phospho-L-histidine residue (MNXM726468) [side 1] + N-acetyl-D-muramate (MNXM732758) [side 2]
Mass and charge balanced. Transport between compartments.

The same reaction in each source database:
- ModelSEED: N-Acetylmuramate [outside] + PTSH-PHOSPHORYLATED [inside] = N-Acetyl-beta-muramate 6-phosphate [inside] + Protein-Histidines [inside]

Names: transport of N-acetyl-D-muramate; protein-N(pi)-phosphohistidine--N-acetylmuramate phosphotransferase
EC numbers: 2.7.1.192 (protein-N(pi)-phosphohistidine--N-acetylmuramate phosphotransferase)
Source identifiers: ModelSEED rxn41138
MetaNetX MNXR183877
